Text mining of the figure suggests these Homo sapiens genes: MTOR, CD28, CD86, CD80
Text mining of the figure suggests these Mus musculus genes: ras, Mtor, Cd28, Cd86, Cd80

Caption: Represents the multiple positive-loops between programmed death-ligand 1 (PD-L1), cytotoxic T-lymphocyte-associated protein 4 (CTLA-4), mucin 1 (MUC1), myeloid-derived suppressor cell (MDSC), dendritic cell (DC), T-cell, the MAPK signaling pathway, and the PI3K/AKT pathway. The immunosuppressive microenvironment is partially due to these unfavorable auto-inductive loops. The PD-L1/PD-1 axis is a well-established culprit of impeding anti-tumoral immune response development. The CTLA-4/CD80, CD86, another immune checkpoint axis, is responsible for suppressing the anti-tumoral immune response. The PD-L1 on the tumoral cell surface can impede the development of the anti-tumoral immune response and stimulated the PI3K/Akt and MAPK signaling pathways. MUC1 has the focal role in the recruitment of MDSC and the propelling of the MAPK pathway. The MAPK signaling pathway is also responsible for the overexpression of MUC1. Thus, these positive loops can substantially induce an immunosuppressive micro-environment. Therefore, these two major recognized signaling pathways can induce tumorigenesis and shield the tumoral cells from anti-tumoral immune responses.
Paper: From Melanoma Development to RNA-Modified Dendritic Cell Vaccines: Highlighting the Lessons From the Past. Mahdi Abdoli Shadbad, et al. Front Immunol. 2021;12:623639. PMC7937699, F2
Pathway figure: From Melanoma Development to RNA-Modified Dendritic Cell Vaccines: Highlighting the Lessons From the Past
